Organism: Pseudomonas syringae pv. syringae (strain B728a)

Sub-pathway: D-glyceraldehyde 3-phosphate and glycerone phosphate from D-glucose
Step 2 of 4: Glucose-6-phosphate isomerase, gene pgi (Psyr_0826), UniProt Q4ZY88, EC 5.3.1.9
  alpha-D-glucose 6-phosphate = beta-D-fructose 6-phosphate [RHEA:11816]
  Location: Cytoplasm
  Evidence for the pathway: by sequence model

Sub-pathway: D-glyceraldehyde 3-phosphate from glycerone phosphate
Step 1 of 1: Triosephosphate isomerase, gene tpiA (Psyr_4184), UniProt P95576, EC 5.3.1.1
  D-glyceraldehyde 3-phosphate = dihydroxyacetone phosphate [RHEA:18585]
  Location: Cytoplasm
  Function: Involved in the gluconeogenesis. Catalyzes stereospecifically the conversion of dihydroxyacetone phosphate (DHAP) to D-glyceraldehyde-3-phosphate (G3P).
  Evidence for the pathway: by sequence model

Sub-pathway: pyruvate from D-glyceraldehyde 3-phosphate
Step 2 of 5: Phosphoglycerate kinase, gene pgk (Psyr_4790), UniProt Q4ZM05, EC 2.7.2.3
  (2R)-3-phosphoglycerate + ATP = (2R)-3-phospho-glyceroyl phosphate + ADP [RHEA:14801]
  Location: Cytoplasm
  Evidence for the pathway: by sequence model
Step 3 of 5: 2,3-bisphosphoglycerate-independent phosphoglycerate mutase, gene gpmI (Psyr_4885), UniProt Q4ZLR0, EC 5.4.2.12
  (2R)-2-phosphoglycerate = (2R)-3-phosphoglycerate [RHEA:15901]
  Cofactors: Mn(2+)
  Evidence for the pathway: by sequence model
Step 4 of 5: Enolase 1, gene eno1 (Psyr_1363), UniProt Q4ZWQ8, EC 4.2.1.11
  (2R)-2-phosphoglycerate = phosphoenolpyruvate + H2O [RHEA:10164]
  Cofactors: Mg(2+)
  Location: Cytoplasm. Secreted. Cell surface
  Evidence for the pathway: by sequence model
Step 4 of 5: Enolase 2, gene eno2 (Psyr_1482), UniProt Q4ZWE0, EC 4.2.1.11
  (2R)-2-phosphoglycerate = phosphoenolpyruvate + H2O [RHEA:10164]
  Cofactors: Mg(2+)
  Location: Cytoplasm. Secreted. Cell surface
  Evidence for the pathway: by sequence model

Pathway: glycolysis (carbohydrate degradation) in Pseudomonas syringae pv. syringae (strain B728a).
